Synechococcus elongatus PCC 7942: enzymatic reactions outside pathways, EC 6.5

Source: SynelCyc

Reactions:
- (deoxynucleotides)(m) + ATP + a deoxyribonucleic acid => (deoxynucleotides)(m) + AMP + diphosphate (EC 6.5.1.7, 6.5.1.1, 6.5.1.6; DNA-LIGASE-ATP-RXN)
   enzyme: DNA repair protein RecN, encoded by recN (SYNPCC7942_1779)
   enzyme: DNA repair protein RecO, encoded by recO (SYNPCC7942_0984)
   enzyme: DNA repair protein RadC, encoded by radC (SYNPCC7942_1227)
   enzyme: DNA repair protein RadA, encoded by radA (SYNPCC7942_1452)
- (deoxynucleotides)(m) + a deoxyribonucleic acid + NAD+ => (deoxynucleotides)(m) + β-nicotinamide D-ribonucleotide + AMP (EC 6.5.1.6, 6.5.1.2; DNA-LIGASE-NAD+-RXN)
   enzyme: DNA repair protein RadC, encoded by radC (SYNPCC7942_1227)
   enzyme: DNA repair protein RadA, encoded by radA (SYNPCC7942_1452)
   enzyme: DNA repair protein RecO, encoded by recO (SYNPCC7942_0984)
   enzyme: DNA ligase, NAD-dependent, encoded by ligA (SYNPCC7942_0277)
   enzyme: DNA repair protein RecN, encoded by recN (SYNPCC7942_1779)
